Relations of Homo sapiens LINC00029 in Comparative Toxicogenomics Database, through Pathway Commons

LINC00029 is affected by aflatoxin B1 [PMID 27153756]; benzo[a]pyrene [PMID 27901495]; valproic acid [PMID 29154799].